Tacrolimus
Mus musculus, Comparative Toxicogenomics Database, MeSH D016559

Tacrolimus results in increased expression of mRNA:
- Adamts2, Aif1, Ankrd1, Aoc1, B2m, Batf3, C1qa, C1qb, C1qc, C1ra, C3, Ccdc88b, Ccl17, Ccl6, Ccl8, Ccna2, Ccnb2, Ccr2, Cd83, Cdca3, Cdca5, Cdca8, Cdh11, Cebpa, Cenpw, Ckap2, Clec7a, Col1a1, Col1a2, Col3a1, Csf2rb2, Dcn, Dock10, Ear1, Efemp2, Fgd2, Fgl2, Fhl2, Flt3, Gc, Gins2, H2ac23, Hk2, Hk3, Id3, Ifi202b, Ifi27l2a, Krt20, Lcn2, Ly86, Mir146, Mir146b, Mir1949, Mir199b, Mir214, Mir21a, Mir34b, Mir466i, Mir574, Ms4a6c, Msln, Naaa, Nckap1l, Oas1f, Ogn, Olfml3, Panx1, Pbk, Pdgfra, Pid1, Pkmyt1, Psmb10, Ramp1, Rgs16, Rhou, Rnase2a, S100a6, Sct, Sgo1, Sla, Sox9, Spaca7, Spic, Tgfbi, Tlr2, Tnf, Tnfaip8l2, Trip13, Ubd, Wdfy4, Wfdc17, Wfdc18, Xcl1 (PMID 29362864)
- Arfrp1, Arv1, Atp2a2, Calr, Clk3, Coch, Cops8, Creld2, Ctsl, Edem1, Fndc3a, Gpn2, Grn, Hexa, Hspa5, Id1, Id2, Id4, Il23a, Kras, Manf, Mettl1, Mfsd1, Mob4, Ndrg1, Nol8, Pdcd2, Pdia4, Pdia6, Pla2g12a, Renbp, Rpn1, Sdf2l1, Seh1l, Selenos, Serp1, Smim14, Snhg1, Spcs2, Ssr3, Tamalin, Tatdn1, Xbp1, Zfyve16 (PMID 25270620)
- Atf3, Atf4, Atf6, Bcl3, Camk1d, Ccl2, Ccl20, Ccl5, Ccl7, Ccrl2, Cd74, Csf1, Csf2, Cxcl10, Cxcl11, Ddit3, Ero1a, Fos, Fosl1, Herpud1, Hmox1, Icam1, Il15ra, Il17ra, Il1rn, Il6, Junb, Lif, Maff, Mafk, Myc, Nfkb1, Nfkb2, Nfkbie, Phlda1, Ppp1r15a, Ptgs2, Relb, Rhebl1, Serpinb9, Trib3, Vcam1 (PMID 23958496)
- Arhgap45, Cbll1, Fmo2, Gjb1, Ltf, Mucl1, Mup2, Mup5, Zfp459 (PMID 21621594)
- Snai2 (PMID 22416070)

Tacrolimus results in decreased expression of mRNA:
- Acaa1b, Acadl, Aldh1a1, Aldh1a7, Aldh2, Aldh9a1, Alg3, Ankrd34a, Atp1b1, Atp1b3, Creb3l3, Dhcr24, Dnajc30, Doc2a, Ech1, Elac2, Exosc4, F2r, Fabp2, Fgf21, Gldc, Hadhb, Hmgcs2, Hsdl2, Idi1, Imp4, Ino80e, Lyve1, Mbnl2, Mcam, Mcrs1, Mgll, Mrm3, Pcbp4, Pcolce, Plat, Plbd2, Rcc1, Rcor2, Rrp9, Shf, Sphk2, Sqor, Stard4, Tada3, Tbc1d7, Tmem202, Trim2, Utf1, Wdr31, Wdr54, Wdr73 (PMID 25270620)
- Asxl3, Btnl9, Gpihbp1, Mir193a, Mir200b, Mir551b, Mir677, Mir690, Zfp459 (PMID 29362864)
- Cdh16, Cldn1, Hnf1b (PMID 22416070)
- Gbp2b, Lias, Serinc3 (PMID 21621594)
- Ifng, Il2 (PMID 8986461)

Tacrolimus results in increased phosphorylation of protein:
- Ern1, Irak1, Jak2, Map3k7, Nfkbia, Stat3 (PMID 23958496)
- Slc12a3, Wnk3, Wnk4 (PMID 21963515)
- Akt1 (PMID 30324847)

Tacrolimus results in increased expression of protein:
- Bax, Casp8, Casp9 (PMID 27606422)
- Acta2, Vim (PMID 29362864)
- Hmox1, Nfe2l2 (PMID 23958496)
- Bcl2 (PMID 10205001)
- Snai1 (PMID 22416070)

Tacrolimus results in decreased expression of protein:
- Bcl2, Htr1a, Htr1b (PMID 27606422)
- Il2, Il2ra, Tfrc (PMID 1701765)
- Ifng (PMID 8986461)

Tacrolimus results in increased activity of protein:
- Casp3 (PMID 15207740)
- Nr3c1 (PMID 15697228)

Tacrolimus results in decreased activity of protein:
- Ppp3ca (PMID 19553475)
- Ptpn5 (PMID 17360923)

Tacrolimus results in increased cleavage of protein:
- Casp3 (PMID 27606422)

Interactions in context:
- Tacrolimus inhibits the reaction [TNFSF11 protein results in increased expression of ACP5 protein] (PMID 15207740)
- Tacrolimus inhibits the reaction [Cadmium results in decreased phosphorylation of AKT1 protein] (PMID 30324847)
- Tacrolimus inhibits the reaction [[Lipopolysaccharides co-treated with IFNG protein] results in increased expression of BAX protein] (PMID 10205001)
- Tacrolimus inhibits the reaction [[Lipopolysaccharides co-treated with IFNG protein] results in decreased expression of BCL2 protein] (PMID 10205001)
- Tacrolimus inhibits the reaction [Superantigens results in increased expression of BCL2L1 protein] (PMID 10532544)
- Tacrolimus inhibits the reaction [TNFSF11 protein results in increased expression of CALCR mRNA] (PMID 21869564)
- Tacrolimus inhibits the reaction [[Lipopolysaccharides co-treated with IFNG protein] results in increased activity of CASP3 protein] (PMID 10205001)
- Tacrolimus inhibits the reaction [S-Nitrosoglutathione results in increased activity of CASP3 protein] (PMID 10205001)
- 7-oxozeanol inhibits the reaction [Tacrolimus results in increased expression of CCL2 mRNA] (PMID 23958496)
- 7-oxozeanol inhibits the reaction [Tacrolimus results in increased expression of CCL2 protein] (PMID 23958496)
- alpha-cyano-(3,4-dihydroxy)-N-benzylcinnamide inhibits the reaction [Tacrolimus results in increased expression of CCL2 mRNA] (PMID 23958496)
- alpha-cyano-(3,4-dihydroxy)-N-benzylcinnamide inhibits the reaction [Tacrolimus results in increased expression of CCL2 protein] (PMID 23958496)
- ethyl 6-(N-(2-chloro-4-fluorophenyl)sulfamoyl)cyclohex-1-ene-1-carboxylate inhibits the reaction [Tacrolimus results in increased expression of CCL2 mRNA] (PMID 23958496)
- parthenolide inhibits the reaction [Tacrolimus results in increased expression of CCL2 mRNA] (PMID 23958496)
- pyrazolanthrone inhibits the reaction [Tacrolimus results in increased expression of CCL2 mRNA] (PMID 23958496)
- pyrazolanthrone inhibits the reaction [Tacrolimus results in increased expression of CCL2 protein] (PMID 23958496)
- salubrinal inhibits the reaction [Tacrolimus results in increased expression of CCL2 mRNA] (PMID 23958496)
- sulforaphane inhibits the reaction [Tacrolimus results in increased expression of CCL2 mRNA] (PMID 23958496)
- 7-oxozeanol inhibits the reaction [Tacrolimus results in increased expression of CCL5 mRNA] (PMID 23958496)
- alpha-cyano-(3,4-dihydroxy)-N-benzylcinnamide inhibits the reaction [Tacrolimus results in increased expression of CCL5 mRNA] (PMID 23958496)
- ethyl 6-(N-(2-chloro-4-fluorophenyl)sulfamoyl)cyclohex-1-ene-1-carboxylate inhibits the reaction [Tacrolimus results in increased expression of CCL5 mRNA] (PMID 23958496)
- parthenolide inhibits the reaction [Tacrolimus results in increased expression of CCL5 mRNA] (PMID 23958496)
- pyrazolanthrone inhibits the reaction [Tacrolimus results in increased expression of CCL5 mRNA] (PMID 23958496)
- salubrinal inhibits the reaction [Tacrolimus results in increased expression of CCL5 mRNA] (PMID 23958496)
- sulforaphane inhibits the reaction [Tacrolimus results in increased expression of CCL5 mRNA] (PMID 23958496)
- Sirolimus inhibits the reaction [Tacrolimus inhibits the reaction [[Tetradecanoylphorbol Acetate co-treated with Calcimycin] results in increased expression of CSF2 protein]] (PMID 1376361)
- Tacrolimus inhibits the reaction [[Calcimycin co-treated with Tetradecanoylphorbol Acetate] results in increased expression of CSF2 protein] (PMID 1376361)
- Tacrolimus inhibits the reaction [Tetrachlorodibenzodioxin results in increased expression of CTSL protein] (PMID 18172886)
- salubrinal promotes the reaction [Tacrolimus results in increased expression of DDIT3 protein] (PMID 23958496)
- Tacrolimus inhibits the reaction [ferric ammonium citrate results in decreased phosphorylation of DNM1L protein] (PMID 26318285)
- Tacrolimus inhibits the reaction [Sirolimus results in decreased phosphorylation of and results in increased activity of EIF4EBP1 protein] (PMID 8599949)
- Tacrolimus inhibits the reaction [NR3C1 protein binds to FKBP5 protein] (PMID 15697228)
- Tacrolimus inhibits the reaction [NPR1 protein affects the expression of FN1 mRNA] (PMID 15939815)
- Tacrolimus inhibits the reaction [[Lipopolysaccharides co-treated with IFNG protein] results in increased expression of TRP53 protein] (PMID 10205001)
- Tacrolimus affects the reaction [[9,10-Dimethyl-1,2-benzanthracene co-treated with Tetradecanoylphorbol Acetate] affects the expression of IL2 protein] (PMID 25770929)
- Tacrolimus inhibits the reaction [Sirolimus inhibits the reaction [IL2 protein results in increased phosphorylation of RPS6 protein]] (PMID 1614535)
- Sirolimus inhibits the reaction [Tacrolimus inhibits the reaction [[Tetradecanoylphorbol Acetate co-treated with Calcimycin] results in increased expression of IL3 protein]] (PMID 1376361)
- Tacrolimus inhibits the reaction [[Calcimycin co-treated with Tetradecanoylphorbol Acetate] results in increased expression of IL3 protein] (PMID 1376361)
- Tacrolimus inhibits the reaction [bisphenol A promotes the reaction [NFATC3 protein binds to IL4 promoter]] (PMID 12709020)
- Tacrolimus inhibits the reaction [bisphenol A results in increased expression of IL4 protein] (PMID 12709020)
- Tacrolimus inhibits the reaction [nonylphenol promotes the reaction [NFATC3 protein binds to IL4 promoter]] (PMID 12709020)
- Tacrolimus inhibits the reaction [nonylphenol results in increased expression of IL4 protein] (PMID 12709020)
- parthenolide inhibits the reaction [Tacrolimus results in increased expression of IL6 mRNA] (PMID 23958496)
- sulforaphane inhibits the reaction [Tacrolimus results in increased expression of IL6 mRNA] (PMID 23958496)
- Tacrolimus inhibits the reaction [Thapsigargin affects the localization of and results in increased activity of NFATC3 protein] (PMID 10339586)
- Tacrolimus inhibits the reaction [Tetrachlorodibenzodioxin affects the localization of NFKB1 protein] (PMID 18172213, 18172886)
- ethyl 6-(N-(2-chloro-4-fluorophenyl)sulfamoyl)cyclohex-1-ene-1-carboxylate inhibits the reaction [Tacrolimus results in increased phosphorylation of NFKBIA protein] (PMID 23958496)
- Tacrolimus inhibits the reaction [Tetrachlorodibenzodioxin results in decreased expression of NFKBIB protein] (PMID 18172213, 18172886)
- Tacrolimus inhibits the reaction [Lipopolysaccharides results in increased expression of NOS2 mRNA] (PMID 27246103)
- Tacrolimus inhibits the reaction [[Lipopolysaccharides results in increased expression of NOS2 protein] which results in increased chemical synthesis of Nitric Oxide] (PMID 12144947)
- Tacrolimus inhibits the reaction [NPR1 protein affects the expression of NPPA mRNA] (PMID 15939815)
- Tacrolimus inhibits the reaction [NPR1 protein affects the expression of NPPB mRNA] (PMID 15939815)
- Tacrolimus promotes the reaction [Dexamethasone binds to NR3C1 protein] (PMID 15697228)
- Tacrolimus promotes the reaction [NR3C1 protein binds to PPP5C protein] (PMID 15697228)
- Tacrolimus affects the reaction [[9,10-Dimethyl-1,2-benzanthracene co-treated with Tetradecanoylphorbol Acetate] affects the expression of PCNA protein] (PMID 25770929)
- Tacrolimus affects the reaction [Tacrolimus affects the reaction [[9,10-Dimethyl-1,2-benzanthracene co-treated with Tetradecanoylphorbol Acetate] affects the expression of PCNA protein]] (PMID 25770929)
- Tacrolimus inhibits the reaction [Tetrachlorodibenzodioxin affects the localization of REL protein] (PMID 18172213)
- Tacrolimus affects the localization of and results in increased activity of RELA protein (PMID 10339586)
- [Tacrolimus co-treated with Thapsigargin] affects the localization of and results in increased activity of RELA protein (PMID 10339586)
- Tacrolimus inhibits the reaction [Tetrachlorodibenzodioxin affects the localization of RELA protein] (PMID 18172886)
- Tacrolimus results in increased phosphorylation of and affects the localization of RELA protein (PMID 23958496)
- Tacrolimus inhibits the reaction [Tetrachlorodibenzodioxin results in increased expression of RYR1 protein] (PMID 18172213, 18172886)
- SLC12A3 protein affects the susceptibility to Tacrolimus (PMID 21963515)
- Tacrolimus inhibits the reaction [Cadmium affects the localization of TFE3 protein] (PMID 30324847)
- [Tacrolimus co-treated with Thapsigargin] results in increased expression of TNF protein (PMID 10339586)
- Tacrolimus results in increased phosphorylation of and affects the activity of TRPV1 protein (PMID 19553475)
- Tacrolimus results in increased expression of and affects the localization of XBP1 protein modified form (PMID 23958496)

Effects on cell and tissue processes:
- Tacrolimus results in increased apoptotic chromosome condensation, in CA1 Region, Hippocampal (PMID 27606422)
- Tacrolimus promotes the reaction [Dexamethasone results in increased apoptotic DNA fragmentation], in Thymocytes (PMID 9371682)
- Tacrolimus promotes the reaction [enterotoxin B, staphylococcal results in increased apoptotic DNA fragmentation], in Thymocytes (PMID 7543492)
- Tacrolimus promotes the reaction [Superantigens results in increased apoptotic DNA fragmentation], in T-Lymphocytes (PMID 10532544)
- Tacrolimus inhibits the reaction [Hydrogen Peroxide results in increased apoptotic process], in Neurons, Cell Line, Tumor (PMID 11132921, 12642403)
- Tacrolimus inhibits the reaction [Ionomycin results in increased apoptotic process], in B-Lymphocytes, Cell Line, Tumor (PMID 7514101)
- Tacrolimus inhibits the reaction [[Lipopolysaccharides co-treated with IFNG protein] results in increased apoptotic process], in Macrophages, Peritoneal, Cells, Cultured (PMID 10205001)
- Tacrolimus inhibits the reaction [Sirolimus promotes the reaction [Dexamethasone results in increased apoptotic process]], in T-Lymphocytes, Cell Line, Tumor (PMID 9016789)
- Tacrolimus inhibits the reaction [S-Nitrosoglutathione results in increased apoptotic process], in Macrophages, Peritoneal, Cells, Cultured (PMID 10205001)
- Tacrolimus promotes the reaction [enterotoxin B, staphylococcal results in increased apoptotic process], in T-Lymphocytes (PMID 7543492)
- Tacrolimus results in increased apoptotic process, in Osteoclasts (PMID 15207740)
- Tacrolimus results in decreased cell cycle, in Mast Cells (PMID 8844128)
- Tacrolimus inhibits the reaction [Dexamethasone results in increased cell death], in Pancreas, Cell Line (PMID 16644695)
- Tacrolimus inhibits the reaction [Cytokines results in increased cell population proliferation], in Mast Cells (PMID 8844128)
- Tacrolimus inhibits the reaction [ferric ammonium citrate results in decreased cell population proliferation], in Hippocampus, Cell Line, Transformed (PMID 26318285)
- Tacrolimus inhibits the reaction [IL2 protein results in decreased cell population proliferation], in Liver, Hepatocytes (PMID 7682200)
- Tacrolimus inhibits the reaction [Sirolimus inhibits the reaction [[IL4 protein co-treated with IL3 protein] results in increased cell population proliferation]], in Mast Cells, Cell Line (PMID 1376361)
- Tacrolimus results in decreased cell population proliferation, in T-Lymphocytes (PMID 12833332, 1701765)
- Tacrolimus results in decreased cell population proliferation, in Immune System (PMID 12045568)
- Tacrolimus affects creatinine metabolic process, in Serum (PMID 29362864)
- Tacrolimus results in decreased exploration behavior (PMID 27606422)
- Tacrolimus inhibits the reaction [Calcimycin results in increased histamine secretion mediated by immunoglobulin], in Mast Cells (PMID 8844128)
- Tacrolimus inhibits the reaction [TAC1 protein modified form results in increased histamine secretion mediated by immunoglobulin], in Mast Cells (PMID 8844128)
- Tacrolimus results in decreased leukocyte mediated cytotoxicity, in T-Lymphocytes (PMID 1701765)
- Tacrolimus results in decreased locomotion involved in locomotory behavior (PMID 27606422)
- Tacrolimus inhibits the reaction [Sirolimus results in decreased MAPK cascade], in T-Lymphocytes, Cell Line, Tumor (PMID 9016789)
- Tacrolimus inhibits the reaction [ferric ammonium citrate results in decreased mitochondrion organization], in Hippocampus, Cell Line, Transformed (PMID 26318285)
- Tacrolimus inhibits the reaction [ferric ammonium citrate results in increased positive regulation of phosphoprotein phosphatase activity], in Hippocampus, Neurons, Cell Line (PMID 27481217)
- Tacrolimus affects serotonin metabolic process, in Hippocampus (PMID 27606422)
- [Tacrolimus affects serotonin metabolic process] which results in decreased abundance of Serotonin, in Hippocampus (PMID 27606422)
